Ethacrynic Acid
organism not stated, Comparative Toxicogenomics Database, MeSH D004976

Ethacrynic Acid results in decreased activity of protein:
- GSTP1 (PMID 11455017)
